Causal activity model. Organism: Saccharomyces cerevisiae S288C.

1. activity of UIP4 [PMID 35171083]
   is causally upstream of or within step 2 (nuclear envelope organization) [PMID 35171083]
2. nuclear envelope organization
   occurs in: nuclear envelope [PMID 35171083]

Gene products: UIP4

Model: enabled by UIP4 Scer